Relations of Homo sapiens LDHA in PhosphoSitePlus, through Pathway Commons

LDHA has its phosphorylation controlled by CDK1 [PMID 18234856]; ERBB2 [PMID 16493040, 18180459, 19605366, 19690332, 20068231, 20090780 and 24 more]; FGFR1 [PMID 16493040, 18180459, 19605366, 19690332, 20068231, 20090780 and 24 more]; MAP3K7 [PMID 27482120]; PIM1 [PMID 21712546, 25159151, 27281782, 36239424]; PIM2 [PMID 21712546, 25159151, 27281782, 36239424]; PIM3 [PMID 21712546, 25159151, 27281782, 36239424]; SRC [PMID 16493040, 18180459, 19605366, 19690332, 20068231, 20090780 and 24 more].